Reaction: Kdo-lipid A + 3-deoxy-alpha-D-manno-oct-2-ulosonate = alpha-Kdo-(2->4)-alpha-Kdo-(2->6)-lipid A (E. coli) + H2O
Mass and charge balanced.

The same reaction in each source database:
- MetaCyc: alpha-D-Kdo-(2->4)-alpha-D-Kdo-(2->6)-lipid A (E. coli) + H2O => 3-deoxy-alpha-D-manno-2-octulosonate + Kdo-lipid A

Names: 3-deoxy-D-manno-octulosonic acid hydrolase; KDO hydrolase; 3-deoxyoctulosonase
EC numbers: 3.2.1.144 (3-deoxyoctulosonase)
Source identifiers: MetaCyc RXN-11916
MetaNetX MNXR117223
